Lipoprotein biosynthesis (signal peptide cleavage) in Vibrio parahaemolyticus serotype O3:K6 (strain RIMD 2210633)

Class: Protein modification

Member: Lipoprotein signal peptidase, gene lspA (VP0535), UniProt Q87S89, EC 3.4.23.36
  Release of signal peptides from bacterial membrane prolipoproteins. Hydrolyzes -Xaa-Yaa-Zaa-|-(S,diacylglyceryl)Cys-, in which Xaa is hydrophobic (preferably Leu), and Yaa (Ala or Ser) and Zaa (Gly or Ala) have small, neutral side chains.
  Location: Cell inner membrane; Multi-pass membrane protein
  Evidence for the pathway: by sequence model
